Zfp97 (MGI:MGI:105921)
Organism: Mus musculus
Type: Gene Ontology causal activity model

Other statements:
- Zfp97 (located in nucleus) [PMID 11555636]